One subsystem of iND750, a genome-scale metabolic model of Saccharomyces cerevisiae S288C: 16 reactions and 9 genes.

1. Acyl carrier protein synthase  mitochondrial, EC 3.6.1.-
   Coenzyme A + H2O → 2 H+ + Pantetheine 4'-phosphate + Adenosine 3',5'-bisphosphate  (mitochondria)
   Genes: PPT2

2. Panthetheine phosphate adenylyltransferase, EC 2.7.7.3
   ATP + H+ + Pantetheine 4'-phosphate → Dephospho-CoA + Diphosphate  (mitochondria)

3. Dephospho CoA kinase  mitochondrial, EC 2.7.1.24
   ATP + Dephospho-CoA → ADP + Coenzyme A + H+  (mitochondria)

4. Aspartate 1-decarboxylase, EC 4.1.1.15, 4.1.1.11
   L-Aspartate + H+ → Beta-Alanine + CO2  (cytosol)

5. Pantothenate synthase, EC 6.3.2.1
   Beta-Alanine + ATP + (R)-Pantoate → AMP + H+ + (R)-Pantothenate + Diphosphate  (cytosol)
   Genes: PAN6

6. Pantothenate kinase, EC 2.7.1.33
   ATP + (R)-Pantothenate → D-4'-Phosphopantothenate + ADP + H+  (cytosol)
   Genes: CAB1

7. Phosphopantothenate-cysteine ligase, EC 6.3.2.5
   D-4'-Phosphopantothenate + CTP + L-Cysteine → N-((R)-4-Phosphopantothenoyl)-L-cysteine + CMP + H+ + Diphosphate  (cytosol)

8. Phosphopantothenoylcysteine decarboxylase, EC 4.1.1.36
   N-((R)-4-Phosphopantothenoyl)-L-cysteine + H+ → CO2 + Pantetheine 4'-phosphate  (cytosol)

9. Pantetheine-phosphate adenylyltransferase, EC 2.7.7.3
   ATP + H+ + Pantetheine 4'-phosphate → Dephospho-CoA + Diphosphate  (cytosol)

10. Dephospho-CoA kinase, EC 2.7.1.24
   ATP + Dephospho-CoA → ADP + Coenzyme A + H+  (cytosol)

11. Adenosylmethionine-8-amino-7-oxononanoate transaminase, EC 2.6.1.62
   8-Amino-7-oxononanoate + S-Adenosyl-L-methionine ⇌ S-Adenosyl-4-methylthio-2-oxobutanoate + 7,8-Diaminononanoate  (cytosol)
   Genes: BIO3

12. Dethiobiotin synthase, EC 6.3.3.3
   ATP + CO2 + 7,8-Diaminononanoate ⇌ ADP + Dethiobiotin + 3 H+ + Phosphate  (cytosol)
   Genes: BIO4

13. Biotin synthase, EC 2.8.1.6
   Dethiobiotin + Sulfur ⇌ Biotin + 2 H+  (cytosol)
   Genes: BIO2

14. 2 dehydropantoate 2 reductase  mitochondrial, EC 1.1.1.169
   2-Dehydropantoate + H+ + Nicotinamide adenine dinucleotide phosphate - reduced → Nicotinamide adenine dinucleotide phosphate + (R)-Pantoate  (mitochondria)
   Genes: ILV5

15. 3-methyl-2-oxobutanoate hydroxymethyltransferase, EC 2.1.2.11
   3-Methyl-2-oxobutanoate + H2O + 5,10-Methylenetetrahydrofolate → 2-Dehydropantoate + 5,6,7,8-Tetrahydrofolate  (cytosol)
   Genes: ECM31

16. 2-dehydropantoate 2-reductase, EC 1.1.1.169
   2-Dehydropantoate + H+ + Nicotinamide adenine dinucleotide phosphate - reduced → Nicotinamide adenine dinucleotide phosphate + (R)-Pantoate  (cytosol)
   Genes: PAN5

Subsystem: Pantothenate and CoA Biosynthesis